DUMP biosynthesis in Rhizobium etli (strain ATCC 51251 / DSM 11541 / JCM 21823 / NBRC 15573 / CFN 42)

Class: Pyrimidine metabolism

Sub-pathway: dUMP from dCTP (dUTP route)
Step 2 of 2: Deoxyuridine 5'-triphosphate nucleotidohydrolase, gene dut (RHE_CH00330), UniProt Q2KDD4, EC 3.6.1.23
  dUTP + H2O = dUMP + diphosphate + H(+) [RHEA:10248]
  Cofactors: Mg(2+)
  Function: This enzyme is involved in nucleotide metabolism: it produces dUMP, the immediate precursor of thymidine nucleotides and it decreases the intracellular concentration of dUTP so that uracil cannot be incorporated into DNA.
  Evidence for the pathway: by sequence model
